Transcription factor: ZBTB33 (zinc finger and BTB domain containing 33)
Species: Homo sapiens
Database: HTRIdb
Content: experimentally verified transcription factor binding to human genes, grouped by technique and paper

Chromatin Immunoprecipitation, PMID 19340300 (1):
- CDKN2A (cyclin dependent kinase inhibitor 2A)
